active simvastatin (cpd26602) in ModelSEED biochemistry

formula C25H39O6, charge -1, mass 436.0; SMILES CCC(C)(C)C(=O)O[C@H]1C[C@@H](C)C=C2C=C[C@H](C)[C@H](CC[C@@H](O)C[C@@H](O)CC(=O)[O-])[C@H]21; InChIKey XWLXKKNPFMNSFA-HGQWONQESA-M

Synonyms: mevinolinate; simvastatin acid

MetaCyc CPD66-18

Formed in:
- H2O + inactive simvastatin => H+ + active simvastatin (rxn26968)
- DMB-S-MMP + monacolin J acid <=> active simvastatin + methyl-mercaptopropanoate (rxn44125)